Organism: Shewanella amazonensis (strain ATCC BAA-1098 / SB2B)

Member: Anhydro-N-acetylmuramic acid kinase, gene anmK (Sama_0848), UniProt A1S3U9, EC 2.7.1.170
  1,6-anhydro-N-acetyl-beta-muramate + ATP + H2O = N-acetyl-D-muramate 6-phosphate + ADP + H(+) [RHEA:24952]
  Function: Catalyzes the specific phosphorylation of 1,6-anhydro-N-acetylmuramic acid (anhMurNAc) with the simultaneous cleavage of the 1,6-anhydro ring, generating MurNAc-6-P. Is required for the utilization of anhMurNAc either imported from the medium or derived from its own cell wall murein, and thus plays a role in cell wall recycling.
  Evidence for the pathway: by sequence model

Pathway: peptidoglycan recycling (cell wall biogenesis) in Shewanella amazonensis (strain ATCC BAA-1098 / SB2B).
